Organism: Legionella pneumophila (strain Paris)

Sub-pathway: D-glyceraldehyde 3-phosphate and glycerone phosphate from D-glucose
Step 2 of 4: Glucose-6-phosphate isomerase, gene pgi (lpp0825), UniProt Q5X6Y8, EC 5.3.1.9
  alpha-D-glucose 6-phosphate = beta-D-fructose 6-phosphate [RHEA:11816]
  Location: Cytoplasm
  Evidence for the pathway: by sequence model

Sub-pathway: D-glyceraldehyde 3-phosphate from glycerone phosphate
Step 1 of 1: Triosephosphate isomerase, gene tpiA (lpp2838), UniProt Q5X1A5, EC 5.3.1.1
  D-glyceraldehyde 3-phosphate = dihydroxyacetone phosphate [RHEA:18585]
  Location: Cytoplasm
  Evidence for the pathway: by sequence model

Sub-pathway: pyruvate from D-glyceraldehyde 3-phosphate
Step 2 of 5: Phosphoglycerate kinase, gene pgk (lpp0152), UniProt Q5X8U1, EC 2.7.2.3
  (2R)-3-phosphoglycerate + ATP = (2R)-3-phospho-glyceroyl phosphate + ADP [RHEA:14801]
  Location: Cytoplasm
  Evidence for the pathway: by sequence model
Step 3 of 5: 2,3-bisphosphoglycerate-independent phosphoglycerate mutase, gene gpmI (lpp0563), UniProt Q5X7P2, EC 5.4.2.12
  (2R)-2-phosphoglycerate = (2R)-3-phosphoglycerate [RHEA:15901]
  Cofactors: Mn(2+)
  Evidence for the pathway: by sequence model
Step 4 of 5: Enolase, gene eno (lpp2020), UniProt Q5X3L4, EC 4.2.1.11
  (2R)-2-phosphoglycerate = phosphoenolpyruvate + H2O [RHEA:10164]
  Cofactors: Mg(2+)
  Location: Cytoplasm. Secreted. Cell surface
  Function: Catalyzes the reversible conversion of 2-phosphoglycerate (2-PG) into phosphoenolpyruvate (PEP). It is essential for the degradation of carbohydrates via glycolysis.
  Evidence for the pathway: by sequence model

Pathway: glycolysis (carbohydrate degradation) in Legionella pneumophila (strain Paris).
